Csgalnact2 (MGI:MGI:1926002)
Organism: Mus musculus
Type: Gene Ontology causal activity model

Annotated activities:
- Csgalnact2 has acetylgalactosaminyltransferase activity [PMID 21138417]
- Csgalnact2 acts causally upstream of or within chondroitin sulfate proteoglycan biosynthetic process [PMID 21138417]